Curated chemical-gene interactions, Comparative Toxicogenomics Database
Organism: Rattus norvegicus

The compound analog results in decreased activity of protein:
- Ache (PMID 26965078)

Compound: cyclohexyl methylphosphonic acid (MeSH C073636)
